Ethinyl Estradiol (part 2 of 2)
Xenopus tropicalis, Comparative Toxicogenomics Database, MeSH D004997

- XKR8, XKR9, XPA, XPNPEP3, XPR1, XRCC4, XYLT1, YAP1, YBX3, YEATS2, YIPF1, YIPF6, YIPF7, YJU2, YPEL1, YPEL2, ZBTB41, ZBTB43, ZBTB44, ZBTB49, ZC2HC1A, ZCCHC14, ZDHHC2, ZDHHC8, ZEB1, ZFAT, ZFP36L1, ZFPL1, ZFPM1, ZFPM2, ZFYVE28, ZMAT3, ZMYND11, ZMYND8, ZNF131, ZNF217, ZNF238.2, ZNF268, ZNF329, ZNF384, ZNF385C, ZNF474, ZNF519, ZNF568, ZNF574, ZNF585B, ZNF598, ZNF624, ZNF703, ZNF750, ZNF852, ZNRD2, ZNRF3 (PMID 23129252)

Ethinyl Estradiol results in increased expression of mRNA:
- 42SP43, 42SP50, AAAS, AADAT, AAK1, AARS1, ABCC6, ABCD3, ABCG2, ABHD13, ABHD17B, ABRAXAS2, ACO2, ACSL1, ACTL6A, ACTR1A, ACTR5, ACTR8, ACVR1, ACVR2B, ADAD1, ADAM22, ADAMTS10, ADD3, ADGRA3, ADH7, ADRM1, AGPAT9, AK2, AKAP1, AKAP17A, AKIRIN1, AKR1A1, AKT2, ALDH2, ALDH3A2, ALDH3B1, ALDH6A1, ALDH7A1, ALDOA, ALDOC, ALG11, ALG14, ALG2, ALKBH5, ALOX12B, ALYREF, AMACR, AMDHD1, AMMECR1, AMPD2, AMY2B, ANAPC10, ANKLE2, ANKRD11, ANKRD13C, ANKRD37, ANKS3, ANKZF1, ANP32B, ANP32CP, ANXA4, ANXA5, ANXA7, AP1B1, AP1S3, AP3M2, AP4S1, APBA1, APIP, APTX, AQP5, ARF5, ARF6, ARFRP1, ARHGAP10, ARHGAP11A.2, ARHGAP18, ARHGAP29, ARHGAP35, ARHGEF26, ARID1B, ARL2BP, ARL3, ARL4A, ARL6, ARL8B, ARMC7, ARPC1A, ARPP19, ARVCF, ASB18, ASB8, ASNSD1, ASPM, ASTE1, ATAD1, ATF5, ATF7IP, ATG16L1, ATG4D, ATOSA, ATOX1, ATP1B2, ATP1B4, ATP23, ATP5F1A, ATP5F1C, ATP5F1D, ATP5MC3, ATP5MG, ATP5PO, ATP6V0A1, ATP6V0C, ATP6V1C1, ATP6V1F, ATP6V1G1, ATP8B4, ATP9A, ATPAF2, ATRN, ATXN2, AURKA, AURKB, AZIN1, B3GNT4, B3GNT5, B3GNT7, B4GALT6, B4GALT7, BANF2, BANP, BARD1, BAX, BAZ1B, BCAP31, BCDIN3D, BCL6, BCOR, BEST2, BET1, BICD2, BIRC5, BIRC7, BLCAP, BLOC1S6, BLZF1, BMP15, BMP3, BMP7.2 (PMID 23129252)
- BNIP3L, BNIPL, BOLA1, BRAT1, BRCA1, BRD8, BRDT, BRPF3, BSG, BTAF1, BTBD17, BTG3, BTG4, BTRC, BUD23, BUD31, BZW1, C11ORF96, C1D, C1QBP, C2CD2L, C2CD5, CA10, CA12, CAB39L, CALR, CAMK1, CANT1, CAPN5, CAPNS2, CAPZA2, CASP7, CASTOR1, CBX3, CBX4, CCAR1, CCDC124, CCDC126, CCDC15, CCDC28B, CCDC56, CCDC59, CCDC71, CCDC97, CCL4, CCNA1, CCNA2, CCNB1, CCNB1.2, CCNB2, CCNB3, CCNC, CCND1, CCNDX, CCNE1, CCNE2, CCNF, CCNH, CCNJ, CCNL1, CCNYL1, CCP110, CCT4, CCT6A, CD276, CD63, CD82, CD9, CDADC1, CDC123, CDC20, CDC25A, CDC25C, CDC27, CDC34, CDC37, CDC42BPB, CDC42EP2, CDC42SE2, CDC45, CDC5L, CDC6, CDC7, CDC73, CDCA7L, CDCA8, CDCA9, CDCP1, CDH18, CDHR1, CDK1, CDK11B, CDK2AP1, CDK5R2, CDK7, CDK8, CDKN2AIP, CDKN2AIPNL, CDT1, CDV3, CEBPZ, CECR2, CENPA, CENPI, CENPL, CENPS, CEP131, CEP135, CEP152, CEP350, CEP44, CEP57L1, CEP63, CEP76, CEP85, CEP95, CERS3, CERS5, CERT1, CETN3, CFAP36, CFAP97, CFC1, CFL1, CGNL1, CHAC2, CHAF1A, CHAMP1, CHCHD4, CHCHD5, CHCHD7, CHD1, CHD7, CHD8, CHERP, CHFR, CHIC2, CHMP1B, CHMP2B, CHMP6, CHORDC1, CHRM5, CHST13, CHTF18, CHTOP, CIAO2A, CIP2A, CIRBP, CKAP2, CKAP2L (PMID 23129252)
- CKB, CKM, CKS2, CLCA1, CLCA3P, CLCN7, CLDN12, CLDN4, CLDN6, CLN5, CLNS1A, CLOCK, CLP1, CLPTM1, CLSPN, CLTA, CNBP, CNDP2, CNIH4, CNKSR1, CNN3, CNNM2, CNNM4, CNOT10, CNOT8, CNPY2, CNST, COA7, COIL, COMMD1, COMMD5, COMMD6, COMMD9, COMT.2, COPB1, COPS3, COPS6, COPS7B, COPS8, COQ10B, COQ5, CORO1C, COX11, COX15, COX17, COX4I2, COX5A, COX5B.2, COX6A1, COX6B1, COX6C, COX7A2, COX7B, COX7C, CPNE2, CPSF6, CRABP2, CRCP, CREB3, CRIPT, CRK, CRKL, CRNKL1, CRY2, CS, CSNK1A1, CSNK1D, CSNK1E, CSNK1G1, CSRP2, CTCF, CTDNEP1, CTH, CTNNB1, CTNND1, CTSB, CTSC, CTSD, CTSV, CTTNBP2, CTU2, CUBN, CUL4B, CWC15, CWC22, CWC27, CWF19L2, CYB561D2, CYCS, CYP26A1, CYP2F1, CYP4B1.2, DACT1, DAPK3, DAPL1, DAXX, DAZAP2, DAZL, DCAF10, DCAF12, DCBLD1, DCTD, DCTN4, DCTN6, DCTPP1, DCUN1D3, DDAH2, DDIT3, DDIT4, DDX1, DDX11, DDX19B, DDX3X, DDX42, DDX49, DDX5, DDX55, DDX56, DDX59, DECR2, DEPDC7, DERL2, DGAT2, DGCR6, DHX16, DHX40, DIAPH2, DIPK1A, DIS3L2, DKC1, DLGAP5, DLST, DNAJA1, DNAJA2, DNAJA3, DNAJB12, DNAJB2, DNAJB4, DNAJB9, DNAJC1, DNAJC14, DNAJC25, DNAJC8, DNASE2, DND1, DNMBP, DNMT1, DOCK5, DOCK8, DONSON (PMID 23129252)
- DOP1A, DPH3, DPP8, DRAP1, DTL, DTWD2, DTYMK, DUS1L, DUS3L, DUS4L, DUSP1, DUSP11, DUSP11.2, DUSP22, DUSP23, DUSP6, DVL3, DYNC1LI1, DYNC1LI2, DYNLL1, DYNLT2B, DYRK1A.2, E2F3, E2F4, EAPP, ECD, ECHDC1, ECI1, ECI2, EDC3, EDC4, EDF1, EDN1, EED, EEF1A1O, EEF1AKMT2, EEF1B2, EEF1E1, EEF2, EFCAB11, EFCAB14, EFHD1, EFTUD2, EHMT1, EIF1, EIF1AX, EIF1B, EIF2A, EIF2AK1, EIF2AK3, EIF2B3, EIF3E, EIF3M, EIF4A1, EIF4A3, EIF4E, EIF4G2, EIF5A, EIF6, ELAVL2, ELMOD3, ELOC, ELOVL7, ELP3, EMC4, EMC8, EME1, EML2, ENO1, ENOX1, ENPP1, ENY2, EP300, EPC1, EPCAM, EPN2, ERBIN, ERCC1, ERF, ERH, ERI1, ERO1B, ERRFI1, ESCO1, ESF1, ESRP1, ESYT1, ETF1, ETFB, ETS2, ETV1, EVC2, EXO1, EXOC5, EXOG, EXOSC10, EXOSC2, EXOSC3, EXOSC7, EZH2, F3, F8A1, FABP4, FAM107B, FAM110D, FAM133B, FAM136A, FAM13A, FAM151B, FAM171A1, FAM177B, FAM32A, FAM3A, FAM49A, FAM50A, FANCF, FARSB, FBL, FBXO10, FBXO11, FBXO25, FBXO33, FBXO43, FBXO45, FBXO5, FCHO1, FEM1B, FEM1C, FEN1, FERD3L, FGF16, FGFR1, FGFR1OP2, FGFR4, FHIP1A, FIBP, FIGLA, FIGNL1, FITM1, FKBP14, FKBP8, FMN2, FMOD, FOLR1, FOS, FOXD4L1, FOXH1, FOXI2, FOXR1, FRG1 (PMID 23129252)
- FRMD8, FRRS1, FRS2, FSCN1, FTMT, FUBP1, FUNDC1, FUS, FXYD6, FZD7, G0S2, G2E3, G3BP1, GABRG3, GAD2, GADD45A, GADD45G, GADD45GIP1, GALNT2, GAMT, GAPDH, GAR1, GART, GBF1, GBP4, GCLM, GCN1, GCNA, GCSH, GDF1, GEMIN2, GEMIN4, GEMIN6, GET1, GFM2, GGT5, GIGYF2, GINS1, GLCCI1, GLG1, GLMN, GLO1, GLOD5, GLRX5, GLUL, GMCL1, GMEB1, GMNN, GNB4, GNG5, GNL3L, GOLGA5, GOLGA7, GOLT1B, GOT1, GOT2, GP1BB, GPA33, GPATCH3, GPATCH4, GPBP1, GPC5, GPD1, GPI, GPNMB, GPR137B, GPR137C, GPR157, GPR160, GPR61, GPR88, GPT2, GPX1, GPX3, GREB1L, GRHPR, GRHPR.2, GRN, GRSF1, GRTP1, GRWD1, GSE1, GSK3A, GSN, GSTA4, GSTCD, GSTM1, GSTO2, GTF2A1, GTF2A1L, GTF2A2, GTF2B, GTF2E1, GTF2E2, GTF2F1, GTF2F2, GTF2H5, GTPBP3, GTPBP4, GTSE1, GTSF1, GYG1, H1-8, H2AC1, H2AC17, H2AZ1, H2BC12, HABP4, HADHA, HAP1, HAT1, HAUS6, HAUS7, HBA-L5, HCFC1, HDAC8, HDGF, HDHD3, HEBP2, HELLS, HES7, HEXIM1, HGH1, HGS, HIGD1A, HIGD2A, HIPK2, HIRA, HK2, HLA-DRB1, HMCN2, HMG20B, HMGA2, HMGB2, HMGB3, HMGN1, HMGN2, HMGN3, HMMR, HNF1A, HNRNPA0, HNRNPA1, HNRNPA3, HNRNPAB, HNRNPDL, HNRNPH1, HNRNPH3, HNRNPK, HNRNPU, HOMER2 (PMID 23129252)
- HPDL, HPGDS, HPRT1, HS3ST1, HS3ST6, HSCB, HSD17B12, HSD17B2, HSP90AB1, HSP90B1, HSPA14, HSPA8, HSPBP1, HSPD1, HYCC1, HYOU1, IARS1, ID2, IDE, IDH2, IDH3A, IDS, IDUA, IER5, IFNGR1, IFT57, IGF2BP3, IKBIP, IL1R1, ILF2, IMP3, IMPA2, INCENP, ING2, ING5, INTS6, INTS7, INTU, IPO9, IQCB1, IRF2BP2, IRF2BPL, IRS1, IRX5, ISCA2, ISM2, ISY1, ITCH, ITFG2, ITGA11, ITPA, ITPKC, ITPR1, JAKMIP1, JKAMP, JOSD2, JPT1, JUP, KANK1, KAT6A, KATNB1, KAZN, KBTBD2, KBTBD4, KBTBD7, KCMF1, KCNA3, KCNC4, KCNIP4, KCNK7, KCTD14, KCTD5, KDELR3, KDM1A, KDM2A, KDM2B, KDM8, KEAP1, KHDRBS1, KIF11, KIF20A, KIF22, KIF23, KIF26B, KIF2C, KIF7, KIN, KLC1, KLF11, KLF8, KLHL13, KLHL2, KMT2C, KMT2D, KMT5A, KPNA2, KPNA4, KPNA6, KPNA7, KPTN, KRT12.4, KRT18, LAMP1, LARP6, LAS1L, LBH, LCLAT1, LDAF1, LDB1, LDHB, LDLRAP1, LETM2, LGALS3, LIMA1, LIMD2, LIMK2, LIN28B, LLGL2, LMBR1L, LMF1, LMNB1, LMNB3, LMO7, LMTK2, LNPK, LRIT2, LRPAP1, LRR1, LRRC47, LSM10, LSM12, LSM14B, LSM2, LSM3, LSM6, LSM8, LYPLA2, LYSMD3, MACO1, MAD2L1, MADD, MAGI1, MAN1B1, MAP2K1, MAP4K5, MAP7D2, MAPK11, MAPKAPK2, MARCHF7, MARCKS (PMID 23129252)
- MARCKSL1, MARVELD3, MASTL, MAT2A, MBD3, MBIP, MBTPS2, MC5R, MCCC2, MCL1, MCM10, MCM7, MCMBP, MCOLN2, MCRIP1, MCTS1, MDH1, MDH2, MEAF6, MED10, MED11, MED13, MED16, MED18, MED25, MED26, MED28, MED30, MED31, MED6, MEI1, MELK, MESD, METAP2, METTL1, METTL15, METTL16, METTL18, METTL21A, METTL2B, METTL3, METTL6, MFAP1, MFGE8, MFSD14A, MFSD14B, MFSD5, MFSD6L, MFSD9, MGAT1, MGRN1, MICALL1, MIPEP, MIPOL1, MIS12, MIS18A, MIX23, MKI67, MKRN3, MLKL, MLLT1, MLST8, MMACHC, MMGT1, MMP9, MNAT1, MOB2, MOB3A, MOB4, MOCS2, MORF4L1, MPC1, MPHOSPH10, MPHOSPH8, MPST, MPZL3, MRAS, MRPL11, MRPL12, MRPL14, MRPL15, MRPL16, MRPL18, MRPL19, MRPL20, MRPL22, MRPL3, MRPL32, MRPL39, MRPL40, MRPL42, MRPL43, MRPL46, MRPL47, MRPL49, MRPL51, MRPL55, MRPL57, MRPS14, MRPS15, MRPS16, MRPS17, MRPS24, MRPS25, MRPS30, MRPS31, MRPS36, MRPS7, MSL3, MSMB.3, MST1R, MSTN, MTBP, MTDH, MTERF4, MTFMT, MTFR2, MTHFD1, MTHFR, MTHFS, MTMR3, MTMR8, MTUS1, MXI1, MYBL2, MYBPC1, MYCL, MYCN, MYL1, MYL3, MYO19, MYO3B, MYOF, MYSM1, N4BP3, NAA35, NABP2, NAE1, NAF1, NAGA, NALCN, NALF1, NANOS1, NANS, NARS1, NASP, NAT10, NAXE, NCAPG, NCAPH (PMID 23129252)
- NCBP1, NCBP2, NCDN, NCL, NCLN, NCOA6, NCS1, NCSTN, NDC1, NDFIP2, NDUFA1, NDUFA10, NDUFA11, NDUFA8, NDUFA9, NDUFAF4, NDUFB1, NDUFB7, NDUFS8, NDUFV2, NECTIN2, NEFF1, NEIL1, NEK4, NEK9, NEMP1, NET1, NFATC2IP, NFKBIA, NFRKB, NFS1, NFX1, NFYA, NFYC, NGDN, NGRN, NHP2, NID2, NIFK, NIP7, NIPA2, NIPAL4, NKAP, NKTR, NLE1, NLGN1, NLRX1, NME2, NME3, NME4, NME6, NMNAT1, NMRAL1, NMRK2, NMT1, NOL10, NOL12, NOLC1, NOP10, NOP14, NOP56, NOP58, NOSIP, NOSTRIN, NOT, NPAT, NPLOC4, NPM1, NPM2, NPTN, NR1I2, NSD1, NSUN3, NSUN4, NSUN5, NT5DC2, NT5DC3, NTAN1, NUCKS1, NUDC, NUDT21, NUDT22, NUDT4, NUF2, NUFIP1, NUP153, NUP35, NUP42, NUP54, NUP88, OAT, OCLN, ODC1, OGT, OPA1, OR13C2, OR1J1, ORAI2, ORC1, ORC5, ORC6, OSBPL1A, OSBPL9, OTUD3, OTUD6B, OTX1, OXA1L, OXNAD1, OXR1, OXSM, P3H2, PA2G4, PABIR1, PABPN1, PABPN1L, PACSIN3, PADI2, PAF1, PAG1, PAIP2B, PAK1IP1, PAK3, PAN3, PAPOLA, PARL, PARN, PARP2, PATL1, PATL2, PBK, PCBD1, PCF11, PCID2, PCLAF, PCMTD2, PCNA, PCYT1A, PDCD10, PDCD4, PDCD5, PDCL, PDCL3, PDF, PDGFB, PDIA6, PDLIM1, PDS5A, PELI1, PERP, PES1 (PMID 23129252)
- PEX26, PEX7, PFDN4, PFN1, PGAM1, PGAP2, PGK1, PGQ, PGRMC2, PHACTR1, PHAX, PHB1, PHETA2, PHF13, PHF20, PHF5A, PHF6, PHRF1, PI4K2B, PIEZO2, PIF1, PIGH, PIGO, PIM3, PIN1, PINX1, PJA2, PKN1, PKP4, PLCG2, PLCH1, PLD3, PLEKHG5, PLEKHJ1, PLEKHM1, PLIN2, PLIN3, PLK1, PLK2, PLK3, PLOD3, PLPBP, PLSCR3, PLXNB3, PMEL, PMF1, PNISR, PNN, PNPO, PNRC2, POF1B, POGLUT3, POLD2, POLDIP3, POLE2, POLE3, POLQ, POLR1D.2, POLR1F, POLR2C, POLR2D, POLR2E, POLR2G, POLR2H, POLR2I, POLR2L, POLR3D, POMT2, POR, POT1, POU5F3.3, PPA1, PPAT, PPDPF, PPFIA1, PPHLN1, PPIA, PPIH, PPIL1, PPIL2, PPIL3, PPM1B, PPM1D, PPM1E, PPP1CC, PPP1R13L, PPP1R14A, PPP1R14B, PPP1R14C, PPP1R3C.2, PPP2CA, PPP2R3B, PPP4R1, PPP4R2, PPWD1, PRDX2, PRELID3A, PRKAA1, PRKACB, PRKD1, PRKRIP1, PRMT1, PRMT3, PRMT6, PRPF18, PRPF38A, PRPF38B, PRPF40A, PRPF4B, PRPF6, PRPSAP2, PRRC2C, PSAP, PSENEN, PSMA3, PSMA5, PSMB7, PSMC3IP, PSMD2, PSMD6, PSME1, PSMG1, PSMG3, PTAR1, PTBP1, PTCD2, PTDSS2, PTEN, PTGES2, PTMA, PTP4A1, PTPRA, PTRH1, PUDP, PUF60, PUS3, PUS7L, PXMP2, QRFPR, QTRT1, RAB11B, RAB11FIP4L, RAB27B, RAB2A, RAB35, RAB3B, RAB9A, RABAC1, RABGAP1L, RABGGTB (PMID 23129252)
- RAC1, RACGAP1, RAD17, RAD54B, RAF1, RAMAC.L, RAN, RANBP1, RAPH1, RASD1, RASL11B, RASSF2, RBBP5, RBBP7, RBM14, RBM22, RBM24, RBM25, RBM34, RBM38, RBM39, RBM4B, RBMS2, RBP1, RCAN1, RCBTB1, RCC1, RCHY1, RCL1, RCOR1, RCOR2, RDH13, RDH7.2, RDM1, REV3L, REXO4, RFC1, RFC5, RFWD2, RGMA, RGS12, RHBDD1, RHBDF2, RHEBL1, RHOC, RHOF, RHOU, RHOV, RIOK1, RIOK2, RMI1, RNASEH1, RNASEH2C, RNF10, RNF11, RNF115, RNF138, RNF139, RNF181, RNF19A, RNF216, RNF26, RNF38, RNFT2, RNMT, RP9, RPA1, RPA2, RPA3, RPAIN, RPE, RPF1, RPL22L1, RPL3, RPL7L1, RPP40, RPS19BP1, RPS2, RPS27, RPS28P9, RPS6KA1, RPTOR, RPUSD3, RREB1, RRM1, RRM2, RRM2.2, RRP7A, RRP9, RRS1, RSBN1, RSL1D1, RUVBL2, RWDD3, RXFP2, SAAL1, SALL1, SALL4, SAMD4B, SAP18, SAP30, SAR1A, SARNP, SASS6, SAT1, SAV1, SBNO1, SCAF8, SCCPDH, SCO2, SCP2, SCRN1, SDAD1, SDC4, SDCBP, SDF2, SDF4, SDHAF3, SDHC, SDHD, SEC11A, SEC13, SEC14L5, SEC22A, SEC24B, SEC61B, SELENOF, SELENOS, SELENOT, SELL, SEM1, SEMA4A, SEMA4C, SENP1, SENP5, SENP7, SENP8, SEP15, SERHL2, SERP1, SERPINB6, SERPINF2, SERTAD2, SETD1B, SETD5, SETD6, SETX, SF3A1, SF3A3, SF3B1 (PMID 23129252)
- SF3B3, SF3B4, SF3B5, SF3B6, SFMBT2, SFPQ, SFT2D2, SFT2D3, SGSM3, SH3BP5L, SH3GL1, SH3PXD2B, SHF, SHISA1.2, SHKBP1, SHMT2, SIAH1, SIL1, SIPA1, SIRT3.2, SIRT7, SIVA1, SKA1, SKIC3, SKIC8, SKP2, SLAIN2, SLBP, SLC10A2, SLC10A7, SLC15A4, SLC16A1, SLC16A3, SLC16A7, SLC20A1, SLC22A6, SLC24A1, SLC25A11, SLC25A13, SLC25A17, SLC25A19, SLC25A25, SLC25A3, SLC25A34, SLC25A39, SLC25A46, SLC25A5, SLC30A1, SLC30A7, SLC30A9, SLC35A3, SLC35B1, SLC35D2, SLC35F5, SLC37A2, SLC38A8, SLC39A1, SLC39A2, SLC39A7, SLC39A8, SLC44A3, SLC45A2, SLC48A1, SLC4A11, SLC51A, SLC5A1, SLC5A9, SLC66A2.2, SLC6A3, SLC6A4, SLC6A6, SLC7A6OS, SLC8A1, SLC9A3R1, SLMAP, SLTM, SMAD1, SMAGP, SMARCA4, SMARCB1, SMARCD2, SMC2, SMC4, SMG9, SMOX, SMTN, SMU1, SNAP91, SNAPIN, SND1, SNF8, SNIP1, SNRNP27, SNRNP35, SNRNP70, SNRPA, SNRPA1, SNRPB, SNRPB2, SNRPC, SNRPE, SNRPG, SNU13, SNUPN, SNW1, SNX10, SNX11, SNX24, SNX5, SNX7, SOCS1, SOCS6, SORT1, SOX3, SOX7, SP5L, SPATS2, SPC24, SPDYC, SPIN1, SPINT2, SPRED2, SPSB1, SPTAN1, SPTB, SPTY2D1, SRBD1, SRI, SRP14, SRP19, SRP54, SRP9, SRPK1, SRRD, SRRM1, SRSF2, SRSF3, SRSF5, SRSF7, SRSF9, SS18L2, SSB, SSBP3, SSH1, SSR2, SSR3, SSTR4, SSX2IP, ST3GAL2, STAMBP (PMID 23129252)
- STIL, STIMATE, STIP1, STK17A, STK35, STK36, STOML2, STRAP, STX2, STX5, STXBP3, STXBP6, STYX, SUB1, SUMO3, SUPT4H1, SUPT6H, SURF1, SURF2, SURF4.2, SURF6, SUSD1, SUV39H2, SYF2, SYT2, SYTL2, SYVN1, T2R29, TAB3, TACC3, TACO1, TADA1, TADA2A, TAF11, TAF12, TAF13, TAF15, TAF5, TAF5L, TALDO1, TAMALIN, TARDBP, TBC1D15, TBC1D20, TBC1D30, TBP, TBPL1, TBPL2, TBRG1, TCEA1, TCHP, TCP1, TDGF1, TDGF1.3, TDRD9, TENT2, TENT5B, TERF1, TEX10, TEX261, TEX264, TFAM, TFAP2C, TFB2M, TFDP2, TGFBR1, THAP1, THAP5, THAP7, THBS2, THEM6, THNSL1, THOC3, THOC7, THRAP3, THUMPD1, THYN1, TIAM1, TIMELESS, TIMM10, TIMM23, TIMM44, TIMM8B, TIMM9, TIPIN, TIPRL, TJP1, TJP2, TK1, TKTL2, TLCD4, TLE2, TLK1, TM2D3, TM9SF3, TMA7, TMBIM4, TMC3, TMC5, TMCC1, TMCO1, TMEM101, TMEM114, TMEM120B, TMEM147, TMEM161A, TMEM171, TMEM177, TMEM18, TMEM185A, TMEM192, TMEM199, TMEM209, TMEM220, TMEM237, TMEM30B, TMEM33, TMEM44, TMEM51, TMEM52, TMEM70, TMPO, TMTC3, TMX2, TNFRSF10B, TNFSF11, TNKS, TNPO1, TNPO2, TOMM40, TOMM5, TOP1.2, TP53BP2, TP53RK, TPCN1, TPI1, TPR, TPRG1, TPRG1L, TPX2, TRA2A, TRAFD1, TRAPPC2L, TRAPPC4, TRIAP1, TRIM33, TRIM36, TRIM37, TRMT10A, TRMT10B (PMID 23129252)
- TRMT11, TRMT112, TRMT9B, TRPV4, TRRAP, TSFM, TSPAN1, TSPAN3, TSTD3, TTC19, TTLL4, TTLL5, TUBA3C, TUBA3E, TUBA4A, TUBA4B, TUBA8, TUSC2, TXLNA, TXNDC9, TXNL1, TXNL4A, TYW3, UACA, UBD, UBE2A, UBE2C, UBE2E1, UBE2G1, UBE2G2, UBE2I, UBE2Q2, UBE2QL1, UBE2R2, UBE2S, UBE2W, UBTD2, UCHL1, UCHL5, UCK2, UCP2, UFM1, UGDH, ULK3, UNC119, UPK1A, UPK1B, UPK3A, UQCR10, UQCRFS1, UQCRH, USE1, USP1, USP16, USP22, USP37, USPL1, UTP11, UTP14A, UTP23, UTP3, VAMP7, VANGL2, VAT1, VBP1, VCAM1, VEGT, VELO1, VKORC1L1, VLDLR, VPS13D, VPS37A, VPS37B, VPS4B, VRK1, WAC, WAPL, WASF2, WASH1, WBP4, WDFY3, WDR26, WDR43, WDR45B, WDR75, WDR76, WDR77, WDR82, WDR89, WDTC1, WEE2, WFDC2, WIF1, WRAP73, WTAP, XIAP, XNF7, XPC, XPOT, XRCC2, XRCC3, YAF2, YBX1, YDJC, YEATS4, YIPF2, YME1L1, YRDC, YTHDF1, YTHDF2, YTHDF3, YWHAE, YWHAQ, YWHAZ, YY1, ZAR1, ZBED1, ZBTB38, ZBTB48, ZBTB8A, ZBTB8OS, ZC3H3, ZC3H6, ZCCHC10, ZCCHC17, ZCCHC4, ZCCHC7, ZCCHC9, ZCRB1, ZDHHC14, ZDHHC15, ZDHHC20, ZDHHC3, ZDHHC7, ZFAND1, ZFAND6, ZFP160, ZFP2, ZFP36L2L, ZFP36L2L.2, ZFX, ZFYVE21, ZHX3, ZIC2, ZMAT2, ZMPSTE24, ZMYND19, ZNF184, ZNF276, ZNF281 (PMID 23129252)
- ZNF3, ZNF319, ZNF326, ZNF346, ZNF383, ZNF395, ZNF423, ZNF484, ZNF536, ZNF592, ZNF622, ZNF639, ZNF665, ZNF687, ZNF706, ZNF706L, ZNF830, ZNHIT3, ZP2, ZP3.2, ZP4, ZPAX, ZRANB2 (PMID 23129252)

Ethinyl Estradiol affects the expression of mRNA:
- AAMP, ACSBG2, ACTB, ACTC1, AGBL2, AHCYL2, ALLC, AMOTL1, ANAPC13, ANKAR, ATG4B, ATP5F1B, ATP8B1, ATP9B, BIRC5L, BOD1, BORA, BUB1, C5, CASP9, CAST, CAT, CDC14B, CDCA7, CENPV, CEP41, CIPC, CNGA3, COPS5, CPEB1, CRACR2B, CSTB, CTNNBIP1, CYRIB, DBT, DEPDC4, DET1, DHFR, E2F5, ECPAS, EDNRB, EIF4E2, EIF4ENIF1, EIF4H, EPS8, ETAA1, F11R, FASTKD1, GEMIN8, GEN1, GLS, GPRC5B, GRAMD2B, GUK1, HIVEP1, HNRNPA2B1, HSF2.2, IPO13, IPO4, ITGA7, KDM7A, KIF4A, LEFTY1, LEKR1, LIN54, LMBRD1, LMF2, LRRC52, LSR, LUZP1, MAEL, MARK2, MATR3, MBD4, MCM3, MECR, MFSD2A, MXD3, NCAPH2, NF2, NOS1AP, NVL, NXT2, OPN5, PAIP1, PCCA, PEX3, PHACTR3, PHF12, PLLP, PLPP5, POLE, POLE4, PPP1CA, PPP1CB, PRDX6, PRICKLE1, PRSS12, PSD3, PTCD3, REEP6, RETREG3, RND1, RNF111, RPF2, RPRM, RPS13, RRBP1, RRP1B, RSPRY1, SDR42E1, SEMA3B, SIAH2, SLC7A11, SMN2, SNRPD1, SRA1, SRSF1, SRSF10, SUCLG2, SYNCRIP, TADA3, TBC1D24, TBL3, TCF3, TEF, THOP1, TMED1, TMEM229B, TNFAIP8L2, TRAF3IP3, TRIL, TTC9, TUSC3, UBA2, UBE2D1, UROC1, VPS18, WDR5, ZNF143, ZNF160, ZNF180, ZNF684 (PMID 23129252)

Effects on cell and tissue processes:
- Ethinyl Estradiol affects male gonad development, in Testis (PMID 23129252)
